Curated chemical-gene interactions, Comparative Toxicogenomics Database
Organism: Mus musculus

Interactions in context:
- the compound inhibits the reaction [Histamine H3 Antagonists inhibits the reaction [Valproic Acid results in increased expression of IL1B protein]] (PMID 31369746)
- the compound inhibits the reaction [Histamine H3 Antagonists inhibits the reaction [Valproic Acid results in increased expression of IL6 protein]] (PMID 31369746)
- the compound inhibits the reaction [Histamine H3 Antagonists inhibits the reaction [Valproic Acid results in increased expression of NOS2 protein]] (PMID 31369746)
- the compound inhibits the reaction [Histamine H3 Antagonists inhibits the reaction [Valproic Acid results in increased expression of PTGS2 protein]] (PMID 31369746)
- the compound inhibits the reaction [Histamine H3 Antagonists inhibits the reaction [Valproic Acid results in increased expression of RELA protein]] (PMID 31369746)
- the compound inhibits the reaction [Histamine H3 Antagonists inhibits the reaction [Valproic Acid results in increased expression of TNF protein]] (PMID 31369746)

Effects on cell and tissue processes:
- the compound inhibits the reaction [Histamine H3 Antagonists inhibits the reaction [Valproic Acid results in increased positive regulation of behavioral fear response]] (PMID 31369746)
- the compound inhibits the reaction [Histamine H3 Antagonists inhibits the reaction [Valproic Acid results in increased positive regulation of microglial cell activation]], in Cerebellum (PMID 31369746)

Compound: alpha-methylhistamine (MeSH C069357)
